Relations of Homo sapiens ARHGAP23 in Comparative Toxicogenomics Database, through Pathway Commons
Pathway Commons computed the links between genes from records about chemicals. Many just mean that two genes share a chemical or a treatment in the cited papers.

ARHGAP23 has its expression controlled by NOG [PMID 27188386]; PPARA [PMID 19710929].
ARHGAP23 is affected by 2-methylcholine [PMID 21179406]; Arsenic [PMID 25304211]; FR900359 [PMID 37730182]; N(alpha)-methyl-L-tryptophan [PMID 31054353]; N-methyl-4-phenylpyridinium [PMID 24810058]; S-(1,2-dichlorovinyl)-L-cysteine [PMID 35811015]; acrolein [PMID 32699268]; acrylamide [PMID 32763439]; aflatoxin B1 [PMID 19770486, 21641981, 27153756, 30157460]; all-trans-retinoic acid [PMID 33167477]; alpha-pinene [PMID 32699268]; aristolochic acid A [PMID 33212167]; benzo[a]pyrene [PMID 27901495, 30157460]; benzo[a]pyrene diol epoxide I [PMID 19150397]; bisphenol A [PMID 31601247]; butan-1-ol [PMID 29432896]; cadmium atom [PMID 24376830]; cinnamaldehyde [PMID 19524605]; cisplatin [PMID 27594783]; coumarin [PMID 35688186]; dorsomorphin [PMID 27188386]; fulvestrant [PMID 31601247]; hydralazine [PMID 17183730]; levonorgestrel [PMID 19074003]; lipopolysaccharide [PMID 35811015].
ARHGAP23 is affected by methylmercury chloride [PMID 28001369]; ozone [PMID 32699268]; paracetamol [PMID 29067470]; phenylmercury acetate [PMID 26272509, 27188386]; pirinixic acid [PMID 19710929]; sunitinib [PMID 31533062]; testosterone undecanoate [PMID 19074003]; valproic acid [PMID 17183730]; volatile organic compound [PMID 32699268].